MNXR114122: S-adenosyl-L-methionine:[protein]-L-glutamine (N5-glutamine)-methyltransferase

Reaction: S-adenosyl-L-homocysteine + H(+) + Protein N5-methyl-L-glutamine = S-adenosyl-L-methionine + Protein glutamine
Mass and charge balanced.
EC numbers: 2.1.1.297 (peptide chain release factor N(5)-glutamine methyltransferase); 2.1.1.298 (ribosomal protein uL3 N(5)-glutamine methyltransferase)

The same reaction in each source database:
- KEGG R10806 (S-adenosyl-L-methionine:[protein]-L-glutamine (N5-glutamine)-methyltransferase): Protein glutamine + S-Adenosyl-L-methionine <=> Protein N5-methyl-L-glutamine + S-Adenosyl-L-homocysteine
